# PILRA (paired immunoglobin like type 2 receptor alpha)

Organism: Homo sapiens
Source: PhosphoSitePlus regulatory sites

Modified sites with a known effect (1):
- Y269 phosphorylation: PKDDGIVyASLALSS | function: molecular association, regulation | protein binding: SHP-1 (induced) | PMID 10660620

Protein type: Membrane protein, integral; Receptor, misc.
UniProt: Q9UKJ1
